Anti-hypertrophic role of miR-133a is mediated by inhibition of Gq-protein and PKC pathways
MicroRNAs in Cardiac Hypertrophy. Nadine Wehbe, et al. Int J Mol Sci. 2019 Oct;20(19):4714. PMC6801828, Figure 3

The anti-hypertrophic role of miR-133a is mediated by inhibition of Gq-protein and PKC pathways. Norepinephrine (NE) binds to α1-adrenergic receptor (α1-AR). Upon its activation, α1-AR couples to G protein, resulting in the activation of PLC. PLC catalyzes the breakdown of Phosphatidylinositol 4,5-bisphosphate (PIP2) into IP3- and DAG-activating calcium signaling pathways, as well as a PKC–MAPK pathway, respectively. Both pathways increase the expression of hypertrophic transcription factors. DAG: diacylglycerol; GDP: guanosine diphosphate; GTP: guanosine-5’-triphosphate; IP3: inositol 1,4,5-triphosphate; MAPK: mitogen-activated protein kinase; PKC: protein kinase C; PLC: phospholipase C.
